Pathway: gluconeogenesis
Organism: Cyanothece sp. (strain PCC 7425 / ATCC 29141)

Class: Carbohydrate biosynthesis

Member: Glucose-6-phosphate isomerase, gene pgi (Cyan7425_0747), UniProt B8HVV6, EC 5.3.1.9
  alpha-D-glucose 6-phosphate = beta-D-fructose 6-phosphate [RHEA:11816]
  Location: Cytoplasm
  Function: Catalyzes the reversible isomerization of glucose-6-phosphate to fructose-6-phosphate.
  Evidence for the pathway: by sequence model
